PRLR (prolactin receptor)
Homo sapiens, CollecTRI2

Regulator class: other regulator or complex
Content: signed links from curated resources and from text mining of abstracts (ExTRI2); counts in brackets are statements of an increase or a decrease

Repressed targets (1):
- FOXO3 (forkhead box O3): SIGNOR (0 up, 3 down); PMID 17975019
